nitrosonium tetrafluoroborate
Homo sapiens, Comparative Toxicogenomics Database, MeSH C088437

Nitrosonium tetrafluoroborate results in decreased activity of protein:
- CASP3 (PMID 9441900)

Nitrosonium tetrafluoroborate results in increased metabolism of protein:
- CASP3 (PMID 9441900)
